Organism: Escherichia coli
Category: Metabolite Pathway / Metabolic

Steps:
1. D-Ribose 5-phosphate => Ribose 1-phosphate; catalysed by Phosphopentomutase (deoB); EC 5.4.2.7
2. Ribose 1-phosphate + Adenosine triphosphate => Adenosine diphosphate + Hydrogen Ion + Ribose 1,5-bisphosphate
3. Ribose 1,5-bisphosphate + Adenosine triphosphate => Adenosine diphosphate + Phosphoribosyl pyrophosphate; catalysed by ATP-binding protein phnN (phnN); EC 2.7.4.23
4. D-Ribose 5-phosphate + Adenosine triphosphate => Hydrogen Ion + Adenosine monophosphate + Phosphoribosyl pyrophosphate; catalysed by Ribose-phosphate pyrophosphokinase (prs); EC 2.7.6.1

Linked pathways:
Pentose Phosphate (SMP0121065) via D-Ribose 5-phosphate; Purine Nucleotides De Novo Biosynthesis (SMP0000927) via Phosphoribosyl pyrophosphate

Proteins:
ATP-binding protein phnN (phnN, P16690); Phosphopentomutase (deoB, P0A6K6); Ribose-phosphate pyrophosphokinase (prs, P0A717)

Metabolites:
Adenosine diphosphate; Adenosine monophosphate; Adenosine triphosphate; D-Ribose 5-phosphate; Hydrogen Ion; Phosphoribosyl pyrophosphate; Ribose 1,5-bisphosphate; Ribose 1-phosphate

Description:
The biosynthesis of phosphoribosyl pyrophosphate begins as a product of the pentose phosphate and D-ribose 5-phosphate interaction. When catalyzed with a phosphopentomutase, the product is a ribose 1-phosphate. Ribose 1-phosphate can interact spontaneously with ATP resulting in a release of hydrogen ion, ADP and a ribose 1,5-biphosphate. Ribose 1,5-biphosphate is then phosphorylated through a ribose 1,5-bisphosphokinase resulting in the release of ADP and phosphoribosyl pyrophosphate. Phosphoribosyl pyrophosphate will then participate in the purine nucleotides de novo biosynthesis pathway. Alternatively pentose phosphate and D-ribose 5-phosphate's interaction can be phosphorylated through an ATP driven ribose-phosphate diphosphokinase resulting in a release of a hydrogen ion, an AMP and a phosphoribosyl pyrophosphate which will again participate in the purine nucleotides de novo biosynthesis pathway.

References:
PMID 6290219, PMID 3009477, PMID 12700258, PMID 8550505, PMID 2542328, PMID 8905232, PMID 7610040, PMID 9278503, PMID 16738553, PMID 2155230, PMID 1840580

Pathway: PRPP Biosynthesis (SMP0000926, PW000909)